Caption: Figure 1. L-DOPA metabolic pathway
Paper: The role of L-DOPA in plants. Anderson Ricardo Soares, et al. Plant Signal Behav. 2014;9:e28275. PMC4091518, F1
Pathway figure: The role of L-DOPA in plants
